A drug

## Properties
- Formula: C8H8Cl3O3PS
- Exact mass: 319.8997
- Mol weight: 321.5451

## Efficacy
- Insecticide

This drug is Ronnel (USAN).
KEGG drug D05753
Also called: Fenclofos (INN)

## Comment
- Organophosphorus, Phosphorothioate
- Same as: C18986

## Cross-references
- CAS: 299-84-3
- PubChem: 47207414
- ChEBI: 82125
- LigandBox: D05753
- NIKKAJI: J8.628B
